EC 1.1.1.380: L-gulonate 5-dehydrogenase

Class: Oxidoreductases (EC 1.-.-.-) > Acting on the CH-OH group of donors (EC 1.1.-.-) > With NAD(+) or NADP(+) as acceptor (EC 1.1.1.-)
Reaction catalysed:
- L-gulonate + NAD(+) = keto-D-fructuronate + NADH + H(+)
Rhea reactions: L-gulonate + NAD(+) = keto-D-fructuronate + NADH + H(+) (RHEA:43496)
Comments:
- The enzyme, characterized from the bacterium Halomonas elongata, participates in a pathway for L-gulonate degradation.
